proline-serine-threonine phosphatase interacting protein 2
KEGG ortholog K20124
Symbol: PSTPIP2

## Functional classification
  KEGG Orthology (KO) > Brite Hierarchies > Protein families: genetic information processing > Membrane trafficking
  Membrane trafficking > Endocytosis > Bin/Amphiphysin/Rvs (BAR) family proteins > F-BAR proteins

## Genes in model organisms
  Homo sapiens (human): PSTPIP2
  Mus musculus (house mouse): Pstpip2
  Rattus norvegicus (rat): Pstpip2
  Danio rerio (zebrafish): pstpip2

## References
  Wu Y et al. PSTPIP 2, a second tyrosine phosphorylated, cytoskeletal-associated protein that binds a PEST-type protein-tyrosine phosphatase. J Biol Chem 273:30487-96 (1998) PMID:9804817
